Curated chemical-gene interactions, Comparative Toxicogenomics Database (part 3 of 3)
Organism: Homo sapiens

- CA 074 methyl ester inhibits the reaction [the compound results in increased cell death], in Prostate, Cell Line, Tumor (PMID 19715609)
- Decitabine promotes the reaction [the compound results in increased cell death], in Prostate, Cell Line, Tumor (PMID 27543423)
- the compound results in increased cell death, in Tumor Cells, Cultured (PMID 9766754)
- the compound results in increased cell death, in Prostate, Cell Line, Tumor (PMID 27543423)
- the compound results in increased cell death, in Thorax, Cell Line, Tumor (PMID 24518598)
- the compound results in increased cell death, in Lung, Cell Line, Tumor (PMID 24518598)
- the compound results in increased cell death, in HEK293 Cells (PMID 27543423)
- the compound results in increased cell death, in K562 Cells (PMID 27099147)
- the compound results in increased cell death, in Blood, Cell Line, Tumor (PMID 27099147)
- trichostatin A promotes the reaction [the compound results in increased cell death], in Prostate, Cell Line, Tumor (PMID 27543423)
- the compound results in decreased cell growth, in Breast, Cell Line, Tumor (PMID 30797898)
- [the compound co-treated with epigallocatechin gallate co-treated with Quercetin] results in decreased cell migration, in Pancreas, Cell Line, Tumor (PMID 25655047)
- the compound promotes the reaction [[epigallocatechin gallate co-treated with Quercetin] results in decreased cell migration], in Pancreas, Cell Line, Tumor (PMID 25655047)
- the compound results in decreased cell migration, in Pancreas, Cell Line, Tumor (PMID 25655047)
- [epigallocatechin gallate co-treated with Quercetin] promotes the reaction [the compound results in decreased cell migration], in Pancreas, Cell Line, Tumor (PMID 25655047)
- 2-(2-amino-3-methoxyphenyl)-4H-1-benzopyran-4-one promotes the reaction [the compound results in decreased cell population proliferation], in Prostate, Cell Line, Tumor (PMID 14506750)
- Bortezomib promotes the reaction [the compound results in decreased cell population proliferation], in Pancreas, Cell Line, Tumor (PMID 14749476)
- Celecoxib promotes the reaction [the compound results in decreased cell population proliferation], in Prostate, Cell Line, Tumor (PMID 15688368)
- Celecoxib promotes the reaction [the compound results in decreased cell population proliferation] (PMID 15688368)
- CRABP2 protein affects the reaction [the compound results in decreased cell population proliferation], in Breast, Cell Line, Tumor (PMID 36736488)
- Decitabine promotes the reaction [the compound results in decreased cell population proliferation], in Prostate, Cell Line, Tumor (PMID 27543423)
- [the compound co-treated with MLN 8237] results in decreased cell population proliferation (PMID 21291867)
- the compound promotes the reaction [Bortezomib results in decreased cell population proliferation], in Pancreas, Cell Line, Tumor (PMID 14749476)
- the compound promotes the reaction [Bortezomib results in decreased cell population proliferation], in Pancreas (PMID 14749476)
- the compound promotes the reaction [Celecoxib results in decreased cell population proliferation], in Prostate, Cell Line, Tumor (PMID 15688368)
- the compound promotes the reaction [Gemcitabine results in decreased cell population proliferation], in Breast, Cell Line, Tumor (PMID 15199526)
- the compound promotes the reaction [lumiracoxib results in decreased cell population proliferation], in Lung, Cell Line, Tumor (PMID 18466679)
- the compound promotes the reaction [O-(Chloroacetylcarbamoyl)fumagillol results in decreased cell population proliferation], in Umbilical Cord, Blood Vessels, Endothelium, Cells, Cultured (PMID 12576464)
- the compound promotes the reaction [O-(Chloroacetylcarbamoyl)fumagillol results in decreased cell population proliferation], in Cell Line, Tumor (PMID 12576464)
- the compound promotes the reaction [tozasertib results in decreased cell population proliferation] (PMID 18765535)
- the compound promotes the reaction [Zoledronic Acid results in decreased cell population proliferation], in Prostate, Cell Line, Tumor (PMID 19103299)
- [the compound promotes the reaction [Zoledronic Acid results in decreased cell population proliferation]] which results in decreased expression of BCL2 protein, in Prostate, Cell Line, Tumor (PMID 19103299)
- the compound results in decreased cell population proliferation, in Pancreas, Cell Line, Tumor (PMID 14749476, 25655047)
- the compound results in decreased cell population proliferation, in Pancreas (PMID 14749476)
- the compound results in decreased cell population proliferation, in Lung, Cell Line, Tumor (PMID 11895925)
- the compound results in decreased cell population proliferation, in Prostate, Cell Line, Tumor (PMID 14506750, 15688368, 19103299)
- the compound results in decreased cell population proliferation, in Colon, Cell Line, Tumor (PMID 15970518)
- the compound results in decreased cell population proliferation, in Epidermis, Cell Line, Tumor (PMID 15970518)
- the compound results in decreased cell population proliferation, in Breast, Cell Line, Tumor (PMID 15199526, 15504738, 15970518)
- the compound results in decreased cell population proliferation (PMID 15688368, 17699714, 18765535)
- the compound results in decreased cell population proliferation, in Cell Line, Tumor (PMID 15728126)
- the compound results in decreased cell population proliferation, in Ovary, Cell Line, Tumor (PMID 11873939, 16361572)
- the compound results in decreased cell population proliferation, in Cervix Uteri, Cell Line, Tumor (PMID 11873939)
- the compound results in decreased cell population proliferation, in HEK293 Cells (PMID 27543423)
- [the compound results in decreased cell population proliferation] which results in decreased secretion of KLK3 protein, in Prostate, Cell Line, Tumor (PMID 19920389)
- EGFR protein inhibits the reaction [the compound results in decreased cell population proliferation], in Prostate, Cell Line, Tumor (PMID 24888374)
- [epigallocatechin gallate co-treated with Quercetin] promotes the reaction [the compound results in decreased cell population proliferation], in Pancreas, Cell Line, Tumor (PMID 25655047)
- Gemcitabine promotes the reaction [the compound results in decreased cell population proliferation], in Breast, Cell Line, Tumor (PMID 15199526)
- napabucasin promotes the reaction [the compound results in decreased cell population proliferation], in Prostate, Cell Line, Tumor (PMID 26899963)
- PTK2 mutant form promotes the reaction [the compound results in decreased cell population proliferation], in Ovary, Cell Line, Tumor (PMID 16361572)
- sulindac sulfone promotes the reaction [the compound results in decreased cell population proliferation], in Lung, Cell Line, Tumor (PMID 11895925)
- [temsirolimus co-treated with the compound] results in decreased cell population proliferation, in Prostate, Cell Line, Tumor (PMID 19706800)
- tipifarnib promotes the reaction [the compound results in decreased cell population proliferation], in Colon, Cell Line, Tumor (PMID 15970518)
- tipifarnib promotes the reaction [the compound results in decreased cell population proliferation], in Epidermis, Cell Line, Tumor (PMID 15970518)
- tipifarnib promotes the reaction [the compound results in decreased cell population proliferation], in Breast, Cell Line, Tumor (PMID 15970518)
- tipifarnib promotes the reaction [the compound results in decreased cell population proliferation], in Cell Line, Tumor (PMID 15728126)
- tozasertib promotes the reaction [the compound results in decreased cell population proliferation] (PMID 18765535)
- trichostatin A promotes the reaction [the compound results in decreased cell population proliferation], in Prostate, Cell Line, Tumor (PMID 27543423)
- U 0126 promotes the reaction [the compound results in decreased cell population proliferation], in Prostate, Cell Line, Tumor (PMID 14506750)
- Zoledronic Acid promotes the reaction [the compound results in decreased cell population proliferation], in Prostate, Cell Line, Tumor (PMID 19103299)
- [Zoledronic Acid promotes the reaction [the compound results in decreased cell population proliferation]] which results in decreased expression of BCL2 protein, in Prostate, Cell Line, Tumor (PMID 19103299)
- the compound affects cellular component organization, in Bone and Bones, Cell Line, Tumor (PMID 35483669)
- [dabrafenib inhibits the reaction [CYP3A4 protein results in decreased susceptibility to the compound]] which results in decreased cellular metabolic process, in Hep G2 Cells (PMID 34780725)
- the compound promotes the reaction [Arsenic Trioxide results in decreased cellular metabolic process], in Stomach, Cell Line, Tumor (PMID 39903385)
- the compound promotes the reaction [fatostatin results in decreased cellular metabolic process], in Prostate, Cell Line, Tumor (PMID 26512780)
- the compound results in decreased cellular metabolic process, in Prostate, Cell Line, Tumor (PMID 26512780)
- the compound results in decreased cellular metabolic process, in Melanocytes, Cell Line, Tumor (PMID 32652169)
- the compound results in decreased cellular metabolic process, in Melanocytes, Tumor Cells, Cultured (PMID 32652169)
- the compound results in decreased cellular metabolic process, in Spleen, Cell Line (PMID 33770205)
- the compound results in decreased cellular metabolic process, in Stomach, Cell Line, Tumor (PMID 39903385)
- fatostatin promotes the reaction [the compound results in decreased cellular metabolic process], in Prostate, Cell Line, Tumor (PMID 26512780)
- [Ketoconazole inhibits the reaction [CYP3A4 protein results in decreased susceptibility to the compound]] which results in decreased cellular metabolic process, in Hep G2 Cells (PMID 34780725)
- Rifampin inhibits the reaction [[SLCO1B3 protein results in increased susceptibility to the compound] which results in decreased cellular metabolic process], in HEK293 Cells (PMID 38491867)
- [SLCO1B3 protein results in increased susceptibility to the compound] which results in decreased cellular metabolic process, in HEK293 Cells (PMID 38491867)
- CYP3A4 protein inhibits the reaction [the compound results in increased cysteine-type endopeptidase activity], in Hep G2 Cells (PMID 33775687)
- the compound results in increased cysteine-type endopeptidase activity, in Hep G2 Cells (PMID 33775687)
- [the compound co-treated with fatostatin] results in increased cysteine-type endopeptidase activity involved in apoptotic process, in Prostate, Cell Line, Tumor (PMID 26512780)
- the compound promotes the reaction [[TP53 protein mutant form results in increased susceptibility to fatostatin] which results in increased cysteine-type endopeptidase activity involved in apoptotic process], in Prostate, Cell Line, Tumor (PMID 26512780)
- [the compound co-treated with fatostatin] results in increased defense response to tumor cell, in Prostate, Cell Line, Tumor (PMID 26512780)
- the compound promotes the reaction [[TP53 protein mutant form results in increased susceptibility to fatostatin] which results in increased defense response to tumor cell], in Prostate, Cell Line, Tumor (PMID 26512780)
- the compound promotes the reaction [[[TP53 protein mutant form results in increased susceptibility to fatostatin] which results in increased defense response to tumor cell] which results in decreased expression of FASN protein], in Prostate, Cell Line, Tumor (PMID 26512780)
- the compound promotes the reaction [[[TP53 protein mutant form results in increased susceptibility to fatostatin] which results in increased defense response to tumor cell] which results in decreased expression of HMGCR protein], in Prostate, Cell Line, Tumor (PMID 26512780)
- the compound promotes the reaction [[[TP53 protein mutant form results in increased susceptibility to fatostatin] which results in increased defense response to tumor cell] which results in decreased expression of MKI67 protein], in Prostate, Cell Line, Tumor (PMID 26512780)
- the compound promotes the reaction [[[TP53 protein mutant form results in increased susceptibility to fatostatin] which results in increased defense response to tumor cell] which results in increased cleavage of PARP1 protein], in Prostate, Cell Line, Tumor (PMID 26512780)
- the compound affects mitotic cell cycle, in Breast, Cell Line, Tumor (PMID 16227398)
- the compound affects mitotic cell cycle, in Prostate, Cell Line, Tumor (PMID 21057205)
- the compound results in decreased mitotic cell cycle, in Lung, Cell Line, Tumor (PMID 20878124)
- [[Aptamers, Nucleotide binds to Chitin] which binds to MUC1 protein] promotes the reaction [[the compound binds to Chitin] which results in increased negative regulation of cell population proliferation], in Mammary Glands, Human, Cell Line, Tumor (PMID 30041514)
- the compound analog results in increased negative regulation of cell population proliferation, in Mammary Glands, Human, Cell Line, Tumor (PMID 29625142)
- [the compound binds to Chitin] which results in increased negative regulation of cell population proliferation, in Mammary Glands, Human, Cell Line, Tumor (PMID 30041514)
- the compound results in increased negative regulation of cell population proliferation, in Mammary Glands, Human, Cell Line, Tumor (PMID 29625142)
- the compound results in increased negative regulation of cell population proliferation, in Bone and Bones, Cell Line, Tumor (PMID 35483669)
- the compound results in increased negative regulation of cell population proliferation, in MCF-7 Cells, Cells, Cultured (PMID 35710092)
- [geraniol results in increased susceptibility to the compound] which results in increased negative regulation of cell population proliferation, in PC-3 Cells (PMID 21371438)
- [geraniol results in increased susceptibility to the compound] which results in increased negative regulation of cell population proliferation, in PC-3 Cells, Heterografts (PMID 21371438)
- the compound results in increased negative regulation of cellular metabolic process, in MCF-7 Cells, Cells, Cultured (PMID 35710092)
- the compound results in increased negative regulation of cellular metabolic process, in MCF-7 Cells, Spheroids, Cellular (PMID 35710092)
- the compound results in increased negative regulation of microtubule depolymerization, in Respiratory Mucosa, Cell Line (PMID 28743738)
- the compound results in increased negative regulation of mitochondrial membrane potential, in PC-3 Cells (PMID 37886886)
- the compound results in increased negative regulation of mitotic cell cycle, in Pancreas, Cell Line, Tumor (PMID 25655047)
- [epigallocatechin gallate co-treated with Quercetin] promotes the reaction [the compound results in increased negative regulation of mitotic cell cycle], in Pancreas, Cell Line, Tumor (PMID 25655047)
- the compound results in increased negative regulation of nuclear-transcribed mRNA catabolic process, nonsense-mediated decay, in Respiratory Mucosa, Cell Line (PMID 28743738)
- [the compound results in increased negative regulation of nuclear-transcribed mRNA catabolic process, nonsense-mediated decay] which results in decreased degradation of CFTR mRNA mutant form, in Respiratory Mucosa, Cell Line (PMID 28743738)
- acetovanillone inhibits the reaction [the compound results in increased positive regulation of apoptotic process], in Human Umbilical Vein Endothelial Cells (PMID 25634538)
- DLL4 inhibits the reaction [the compound results in increased positive regulation of apoptotic process], in MCF-7 Cells (PMID 27334972)
- the compound results in increased positive regulation of apoptotic process, in Human Umbilical Vein Endothelial Cells (PMID 25634538)
- the compound results in increased positive regulation of apoptotic process, in MCF-7 Cells, Spheroids, Cellular (PMID 35710092)
- the compound results in increased positive regulation of apoptotic process, in MCF-7 Cells (PMID 27334972)
- the compound results in increased positive regulation of apoptotic process, in PC-3 Cells (PMID 37886886)
- PRKCB protein affects the reaction [the compound results in increased positive regulation of apoptotic process], in Human Umbilical Vein Endothelial Cells (PMID 25634538)
- ruboxistaurin inhibits the reaction [the compound results in increased positive regulation of apoptotic process], in Human Umbilical Vein Endothelial Cells (PMID 25634538)
- sotrastaurin inhibits the reaction [the compound results in increased positive regulation of apoptotic process], in Human Umbilical Vein Endothelial Cells (PMID 25634538)
- 1,2-Dihydroxybenzene-3,5-Disulfonic Acid Disodium Salt inhibits the reaction [[the compound co-treated with Rosiglitazone] results in increased positive regulation of cell death], in Breast, Cell Line, Tumor (PMID 23964924)
- 5,10,15,20-tetrakis(4-sulfonatophenyl)porphyrinato iron(III) chloride inhibits the reaction [[the compound co-treated with Rosiglitazone] results in increased positive regulation of cell death], in Breast, Cell Line, Tumor (PMID 23964924)
- Acetylcysteine inhibits the reaction [[the compound co-treated with Rosiglitazone] results in increased positive regulation of cell death], in Breast, Cell Line, Tumor (PMID 23964924)
- [the compound co-treated with Rosiglitazone] results in increased positive regulation of cell death, in Breast, Cell Line, Tumor (PMID 23964924)
- the compound results in increased positive regulation of cell death, in Human Umbilical Vein Endothelial Cells (PMID 25634538)
- the compound results in increased positive regulation of cell death, in MCF-7 Cells (PMID 24736981)
- the compound results in increased positive regulation of cell death, in Hepatocytes, Cells, Cultured (PMID 22524704)
- the compound results in increased positive regulation of cell death, in Hep G2 Cells (PMID 22524704)
- Methotrexate inhibits the reaction [the compound results in increased positive regulation of cell death], in MCF-7 Cells (PMID 24736981)
- [Rosiglitazone co-treated with the compound] results in increased positive regulation of nitric oxide biosynthetic process, in Breast, Cell Line, Tumor (PMID 23964924)
- the compound results in increased positive regulation of reactive oxygen species biosynthetic process, in Breast, Cell Line, Tumor (PMID 23964924)
- the compound results in increased positive regulation of reactive oxygen species biosynthetic process, in PC-3 Cells (PMID 37886886)
- Rosiglitazone promotes the reaction [the compound results in increased positive regulation of reactive oxygen species biosynthetic process], in Breast, Cell Line, Tumor (PMID 23964924)
- SOD2 protein inhibits the reaction [Rosiglitazone promotes the reaction [the compound results in increased positive regulation of reactive oxygen species biosynthetic process]], in Breast, Cell Line, Tumor (PMID 23964924)
- 1,2-Dihydroxybenzene-3,5-Disulfonic Acid Disodium Salt inhibits the reaction [[Rosiglitazone co-treated with the compound] results in increased positive regulation of superoxide anion generation], in Breast, Cell Line, Tumor (PMID 23964924)
- Acetylcysteine inhibits the reaction [[Rosiglitazone co-treated with the compound] results in increased positive regulation of superoxide anion generation], in Breast, Cell Line, Tumor (PMID 23964924)
- [Rosiglitazone co-treated with the compound] results in increased positive regulation of superoxide anion generation, in Breast, Cell Line, Tumor (PMID 23964924)
- the compound results in increased protein localization to P-body, in Respiratory Mucosa, Cell Line (PMID 28743738)
- [the compound results in increased protein localization to P-body] which affects the localization of UPF1 protein, in Respiratory Mucosa, Cell Line (PMID 28743738)
- acetovanillone inhibits the reaction [the compound results in increased reactive oxygen species biosynthetic process], in Human Umbilical Vein Endothelial Cells (PMID 25634538)
- the compound results in increased reactive oxygen species biosynthetic process, in Human Umbilical Vein Endothelial Cells (PMID 25634538)
- ruboxistaurin inhibits the reaction [the compound results in increased reactive oxygen species biosynthetic process], in Human Umbilical Vein Endothelial Cells (PMID 25634538)
- sotrastaurin inhibits the reaction [the compound results in increased reactive oxygen species biosynthetic process], in Human Umbilical Vein Endothelial Cells (PMID 25634538)
- the compound affects regulation of DNA-templated transcription, in Bone and Bones, Cell Line, Tumor (PMID 35483669)
- the compound affects regulation of intracellular mRNA localization, in Respiratory Mucosa, Cell Line (PMID 28743738)
- [the compound affects regulation of intracellular mRNA localization] which affects the localization of GPX1 mRNA mutant form, in Respiratory Mucosa, Cell Line (PMID 28743738)
- BCL2 inhibits the reaction [the compound affects regulation of mitochondrial membrane potential], in Skin, Cell Line, Tumor (PMID 17308071)
- benzoylcarbonyl-valyl-aspartyl-valyl-alanyl-aspartyl-fluoromethyl ketone inhibits the reaction [the compound affects regulation of mitochondrial membrane potential], in Skin, Cell Line, Tumor (PMID 17308071)
- the compound affects regulation of mitochondrial membrane potential, in Skin, Cell Line, Tumor (PMID 17308071)
- the compound results in decreased regulation of mitochondrial membrane potential, in Prostate, Cell Line, Tumor (PMID 19715609)
- [geraniol results in increased response to antineoplastic agent] which results in increased susceptibility to the compound, in PC-3 Cells (PMID 21371438)
- [geraniol results in increased response to antineoplastic agent] which results in increased susceptibility to the compound, in PC-3 Cells, Heterografts (PMID 21371438)
- [Methotrexate results in decreased response to antineoplastic agent] which results in decreased susceptibility to the compound, in MCF-7 Cells (PMID 24736981)
- [Paclitaxel results in decreased response to antineoplastic agent] which results in decreased susceptibility to the compound, in Mammary Glands, Human, Cell Line, Tumor (PMID 29625142)
- [Paclitaxel results in decreased response to antineoplastic agent] which results in decreased susceptibility to the compound, in Ovary, Cell Line, Tumor (PMID 29618387)
- [Paclitaxel results in decreased response to antineoplastic agent] which results in decreased susceptibility to the compound analog, in Mammary Glands, Human, Cell Line, Tumor (PMID 29625142)
- the compound results in increased response to oxidative stress, in Prostate, Cell Line, Tumor (PMID 19715609)

Compound: Docetaxel (MeSH D000077143)
